Drug group: Segesterone
KEGG drug group DG02828

Members
- D10987  Segesterone (USAN/INN)
- D10986  Segesterone acetate (USAN)
